Paper: PMC8275869
Pathway figure: Methodologies for the synthesis of quaternary carbon centers via hydroalkylation of unactivated olefins: twenty years of advances
